Uranium
Homo sapiens, Comparative Toxicogenomics Database, MeSH D014501

Uranium affects the expression of mRNA:
- AADAT, AANAT, AASDHPPT, ABCC8, ABCF2, ACAT2, ACTB, ACTR2, ADAR, ADNP, AKAP1, AKR1C3, APBB1, APC, APP, APPL1, ASAP2, ATP6V1A, ATP9B, ATXN10, B2M, BAALC, BACE1, BGN, BTF3, C12orf43, CALM2, CAMK2D, CANX, CBFA2T2, CGB3, CLINT1, CLSTN3, COA1, COG7, COPS3, CRLS1, CRYBB2, CSDE1, CSTPP1, CTCF, CTRL, CUL2, DGKA, DIXDC1, DNAJA2, DNAJC9, DSTYK, DTYMK, EEF1A1, EEF1G, EIF1, EPS15, ERBB3, EVI5, EVL, FAM3C, FBXL3, FUT8, G3BP1, GLO1, GLUL, GPX1, GRB2, GTF2H2, HADH, HBP1, HLA-E, HMGB1, HNRNPC, HSP90AB1, IARS2, ID2, IFRD2, IK, INSIG1, IQGAP2, KAZN, KDM2B, KDM5B, KIF3B, KIF3C, KPNA3, LAD1, LAMP2, LDHA, LPIN1, LTAP1, M6PR, MARCKS, MAT2B, MCFD2, MDH2, METAP2, MICU1, MLLT10, MSH2, MSRB1, NAE1, NAIP, NAMPT, NAP1L1, NARS1, NCOA7, NDFIP1, NDRG2, NEFL, NEIL2, NOTCH2, NPEPL1, NRF1, NSG2, NT5E, OAT, PAIP2B, PBX3, PDCD6IP, PDCD7, PDE1A, PFKFB4, PGD, PHF10, PI4K2A, PIK3R1, PIP4K2B, PLEKHB2, PPIA, PPP2CA, PRDX2, PRP4K, PSMA4, PSMG1, PTGES3, PTK2, PTMA, PUM1, RAB11FIP4, RAB2A, RAB7A, RABGGTB, RAC1, RAN, RBBP7, RBM8A, RDX, REEP1, RGL1, RHOA, RHOT1, RMI1 (PMID 15672453)
- RNF10, RNF123, RNF144A, RNGTT, RPA1, RPL15, RPL22, RPL24, RSL24D1, SCAMP1, SCN2B, SCP2, SDC3, SDCBP, SEC24B, SEC62, SELENOI, SERBP1, SFXN3, SLC17A2, SLC25A6, SLC2A3, SLC44A5, SLC60A1, SMAP1, SMARCC1, SMC5, SNAP91, SNX6, SPATC1L, SPP2, SRRM1, SSX2IP, STK36, STMN1, STMN2, VAMP7, TALDO1, TDG, TFAM, TGIF2, TGOLN2, TLK1, TMEM230, TNFRSF1B, TNFRSF9, TNP1, TNPO1, TOMM20, TRAK2, TRIM28, TUBA1A, UBE2D2, ULK2, UNG, VDAC2, VPS13B, VPS13D, VPS26B, VSNL1, VTA1, WASL, WDR59, WFDC2, WNT7B, WSB2, WT1-AS, YTHDF3, YWHAQ, ZFP82 (PMID 15672453)

Uranium results in increased expression of mRNA:
- AKIRIN1, ARMC9, CHCHD5, CHRDL1, CHURC1, DPYSL5, DTNA, DZANK1, GSPT1, KDM4B, KIAA1143, KIF1B, LONP2, NADK2, NDRG4, PARP4, RBM3 (PMID 15672453)
- DDIT3, FOS, GADD45A, HSPA5, MT2A (PMID 14971665)

Uranium affects the expression of protein:
- ACTB, HMGB1, HSP90AB1, YWHAB (PMID 15672453)

Uranium results in decreased expression of mRNA:
- MAOB (PMID 30076899)

Uranium results in decreased expression of protein:
- MAOB (PMID 30076899)

Uranium results in decreased secretion of protein:
- SPP1 (PMID 21324525)

Interactions in context:
- Uranium binds to and results in decreased stability of TF protein (PMID 17266333)

Effects on cell and tissue processes:
- Uranium affects amine metabolic process, in Kidney Tubules, Proximal, Epithelial Cells, Cell Line (PMID 35525329)
- [Uranium affects amine metabolic process] which results in decreased secretion of Betaine, in Kidney Tubules, Proximal, Epithelial Cells, Cell Line (PMID 35525329)
- Uranium affects amino acid biosynthetic process, in Kidney Tubules, Proximal, Epithelial Cells, Cell Line (PMID 35525329)
- [Uranium affects amino acid biosynthetic process] which results in decreased abundance of Pyrrolidonecarboxylic Acid, in Kidney Tubules, Proximal, Epithelial Cells, Cell Line (PMID 35525329)
- [Uranium affects amino acid biosynthetic process] which results in increased secretion of Valine, in Kidney Tubules, Proximal, Epithelial Cells, Cell Line (PMID 35525329)
- Uranium affects anthranilate metabolic process, in Kidney Tubules, Proximal, Epithelial Cells, Cell Line (PMID 35525329)
- [Uranium affects anthranilate metabolic process] which results in decreased abundance of anthranilic acid, in Kidney Tubules, Proximal, Epithelial Cells, Cell Line (PMID 35525329)
- Uranium affects arachidonic acid metabolic process, in Kidney Tubules, Proximal, Epithelial Cells, Cell Line (PMID 35525329)
- [Uranium affects arachidonic acid metabolic process] which results in increased abundance of Arachidonic Acid, in Kidney Tubules, Proximal, Epithelial Cells, Cell Line (PMID 35525329)
- Uranium affects carboxylic acid metabolic process, in Kidney Tubules, Proximal, Epithelial Cells, Cell Line (PMID 35525329)
- [Uranium affects carboxylic acid metabolic process] which results in decreased secretion of alpha-ketoisocaproic acid, in Kidney Tubules, Proximal, Epithelial Cells, Cell Line (PMID 35525329)
- [Uranium affects carboxylic acid metabolic process] which results in decreased secretion of alpha-ketoisovalerate, in Kidney Tubules, Proximal, Epithelial Cells, Cell Line (PMID 35525329)
- [Uranium affects carboxylic acid metabolic process] which results in increased secretion of 3-deoxyglycero-galacto-nonulosonic acid, in Kidney Tubules, Proximal, Epithelial Cells, Cell Line (PMID 35525329)
- Uranium results in increased cell death, in Neurons, Cell Line, Tumor (PMID 30076899)
- Uranium results in decreased cellular metabolic process, in Kidney Tubules, Proximal, Epithelial Cells, Cell Line (PMID 35525329)
- Uranium affects D-gluconate metabolic process, in Kidney Tubules, Proximal, Epithelial Cells, Cell Line (PMID 35525329)
- [Uranium affects D-gluconate metabolic process] which results in increased secretion of Gluconates, in Kidney Tubules, Proximal, Epithelial Cells, Cell Line (PMID 35525329)
- Uranium affects fatty acid metabolic process, in Kidney Tubules, Proximal, Epithelial Cells, Cell Line (PMID 35525329)
- [Uranium affects fatty acid metabolic process] which results in decreased abundance of 9-oxo-10,12-octadecadienoic acid, in Kidney Tubules, Proximal, Epithelial Cells, Cell Line (PMID 35525329)
- [Uranium affects fatty acid metabolic process] which results in decreased secretion of Palmitic Acid, in Kidney Tubules, Proximal, Epithelial Cells, Cell Line (PMID 35525329)
- [Uranium affects fatty acid metabolic process] which results in decreased secretion of stearic acid, in Kidney Tubules, Proximal, Epithelial Cells, Cell Line (PMID 35525329)
- [Uranium affects fatty acid metabolic process] which results in increased abundance of and results in decreased secretion of alpha-Linolenic Acid, in Kidney Tubules, Proximal, Epithelial Cells, Cell Line (PMID 35525329)
- [Uranium affects fatty acid metabolic process] which results in increased secretion of muconic acid, in Kidney Tubules, Proximal, Epithelial Cells, Cell Line (PMID 35525329)
- Uranium affects glucosamine metabolic process, in Kidney Tubules, Proximal, Epithelial Cells, Cell Line (PMID 35525329)
- [Uranium affects glucosamine metabolic process] which results in decreased secretion of Glucosamine, in Kidney Tubules, Proximal, Epithelial Cells, Cell Line (PMID 35525329)
- Uranium affects hemopoiesis (PMID 20889151)
- Uranium affects indole metabolic process, in Kidney Tubules, Proximal, Epithelial Cells, Cell Line (PMID 35525329)
- [Uranium affects indole metabolic process] which results in decreased secretion of indole-3-carbaldehyde, in Kidney Tubules, Proximal, Epithelial Cells, Cell Line (PMID 35525329)
- Uranium affects Lewis a epitope biosynthetic process, in Kidney Tubules, Proximal, Epithelial Cells, Cell Line (PMID 35525329)
- [Uranium affects Lewis a epitope biosynthetic process] which results in increased secretion of CA-19-9 Antigen, in Kidney Tubules, Proximal, Epithelial Cells, Cell Line (PMID 35525329)
- Uranium affects phosphatidic acid metabolic process, in Kidney Tubules, Proximal, Epithelial Cells, Cell Line (PMID 35525329)
- [Uranium affects phosphatidic acid metabolic process] which results in decreased abundance of dioleoylphosphatidic acid, in Kidney Tubules, Proximal, Epithelial Cells, Cell Line (PMID 35525329)
- Uranium affects phosphatidylcholine metabolic process, in Kidney Tubules, Proximal, Epithelial Cells, Cell Line (PMID 35525329)
- [Uranium affects phosphatidylcholine metabolic process] which results in increased abundance of colfosceril palmitate, in Kidney Tubules, Proximal, Epithelial Cells, Cell Line (PMID 35525329)
- Uranium affects pyridine metabolic process, in Kidney Tubules, Proximal, Epithelial Cells, Cell Line (PMID 35525329)
- [Uranium affects pyridine metabolic process] which results in decreased abundance of Niacinamide, in Kidney Tubules, Proximal, Epithelial Cells, Cell Line (PMID 35525329)
- Uranium affects pyruvate metabolic process, in Kidney Tubules, Proximal, Epithelial Cells, Cell Line (PMID 35525329)
- [Uranium affects pyruvate metabolic process] which results in decreased secretion of phenylpyruvic acid, in Kidney Tubules, Proximal, Epithelial Cells, Cell Line (PMID 35525329)
- [Uranium affects pyruvate metabolic process] which results in increased secretion of Pyruvic Acid, in Kidney Tubules, Proximal, Epithelial Cells, Cell Line (PMID 35525329)
- Uranium affects regulation of blood pressure (PMID 20889151)
